Ethylzingerone, a Novel Compound with Antifungal Activity
Ethylzingerone, a Novel Compound with Antifungal Activity. Tristan Rossignol, et al. Antimicrob Agents Chemother. 2021 Apr;65(4):e02711-20. PMC8097443, F7

Simplified schematic representation of the aromatic amino acid biosynthetic pathway. A sequence of enzymatic reactions encoded by many ARO and TRP genes are crucial for the biosynthesis of aromatic amino acids. Specific steps from the pentose phosphate pathway (top box, left) and glycolysis (top box, right) generate erythrose-4-phosphate and phosphoenolpyruvate, which are processed by the products of ARO and TRP genes to generate tryptophan (whose chemical structure is shown at the bottom right), tyrosine, and phenylalanine. Tryptophan can also be taken up from the medium owing to the activity of a low-affinity permease encoded by TAT1 (gray oval). Genes with a role in amino acid biosynthesis whose deletion strongly sensitizes S. cerevisiae to HEPB treatment are colored in red.

Possible Homo sapiens genes, matched automatically to the figure's text: TAL1, ENO1, ENO2, EN2
